L-fucose metabolism in Haemophilus influenzae (strain ATCC 51907 / DSM 11121 / KW20 / Rd)

Class: Carbohydrate metabolism

Member: L-fucose mutarotase, gene fucU (HI_0612), UniProt P44778, EC 5.1.3.29
  alpha-L-fucose = beta-L-fucose [RHEA:25580]
  Location: Cytoplasm
  Function: Involved in the anomeric conversion of L-fucose.
  Evidence for the pathway: by sequence model
